# Nr3c1, nuclear receptor subfamily 3, group C, member 1 (Rattus norvegicus)

Lipid-related gene in the LIPID MAPS Proteome Database (LMP012406). Gene ID 24413. UniProt P06536.

Synonyms: GR; Gcr; Grl;
Alternate names: glucocorticoid receptor;
Map Location: 18p12
Summary: glucocorticoid receptor that binds and activates hormone-dependent transcriptional enhancers [RGD, Feb 2006]
Function: Receptor for glucocorticoids (GC). Has a dual mode of action: as a transcription factor that binds to glucocorticoid response elements (GRE), both for nuclear and mitochondrial DNA, and as a modulator of other transcription factors. Affects inflammatory responses, cellular proliferation and differentiation in target tissues. Could act as a coactivator for STAT5-dependent transcription upon growth hormone (GH) stimulation and could reveal an essential role of hepatic GR in the control of body growth. Involved in chromatin remodeling. May play a negative role in adipogenesis through the regulation of lipolytic and antilipogenic genes expression (By similarity)
Ptm: Acetylation by CLOCK reduces its binding to glucocorticoid response elements and its transcriptional activity
Ptm: Increased proteasome-mediated degradation in response to glucocorticoids.
Ptm: Phosphorylated in the absence of hormone; becomes hyperphosphorylated in the presence of glucocorticoids. May be dephosphorylated by PPP5C, attenuates NR3C1 action (By similarity)
Ptm: Sumoylations at Lys-297 and Lys-313 negatively regulate its transcriptional activity. Sumoylation at Lys-721 positively regulates its transcriptional activity in the presence of RWDD3. Sumoylations at Lys-297 and Lys-313 are dispensable whereas sumoylation at Lys-721 is critical for the stimulatory effect of RWDD3 on its transcriptional activity. Heat shock increases sumoylation in a RWWD3-dependent manner
Ptm: Ubiquitinated; restricts glucocorticoid-mediated transcriptional signaling
Similarity: Belongs to the nuclear hormone receptor family. NR3 subfamily
Similarity: Contains 1 nuclear receptor DNA-binding domain
Subcellular Location: Cytoplasm . Mitochondrion {ECO:0000250}. Nucleus . Note=Cytoplasmic in the absence of ligand, nuclear after ligand- binding
Subunit: Heteromultimeric cytoplasmic complex with HSP90AA1, HSPA1A/HSPA1B, and FKBP5 or another immunophilin such as PPID, STIP1, or the immunophilin homolog PPP5C. Upon ligand binding FKBP5 dissociates from the complex and FKBP4 takes its place, thereby linking the complex to dynein and mediating transport to the nucleus, where the complex dissociates. Directly interacts with UNC45A. Binds to DNA as a homodimer, and as heterodimer with NR3C2 or the retinoid X receptor. Binds STAT5A and STAT5B homodimers and heterodimers. Interacts with NRIP1, POU2F1, POU2F2 and TRIM28. Interacts with several coactivator complexes, including the SMARCA4 complex, CREBBP/EP300, TADA2L (Ada complex) and p160 coactivators such as NCOA2 and NCOA6. Interaction with BAG1 inhibits transactivation. Interacts with HEXIM1, PELP1 and TGFB1I1. Interacts with NCOA1, NCOA3, SMARCA4, SMARCC1, SMARCD1, and SMARCE1. Interacts with CLOCK, CRY1 and CRY2 in a ligand- dependent fashion. Interacts with CIART. Interacts with RWDD3. Interacts with UBE2I/UBC9 and this interaction is enhanced in the presence of RWDD3. {ECO:0000269 PubMed:10364267, ECO:0000269 PubMed:10480874, ECO:0000269 PubMed:10866662, ECO:0000269 PubMed:12118039, ECO:0000269 PubMed:12917342, ECO:0000269 PubMed:23508108, ECO:0000269 PubMed:9111344}.
KEGG pathways: Neuroactive ligand-receptor interaction
GO function: chromatin binding (IDA); double-stranded DNA binding (IDA); glucocorticoid receptor activity (IEA); heat shock protein binding (IDA); hormone binding (IPI); Hsp70 protein binding (IDA); Hsp90 protein binding (IDA); protein complex binding (IDA); protein dimerization activity (TAS); protein heterodimerization activity (IDA); protein homodimerization activity (IDA); receptor tyrosine kinase binding (IPI); RNA polymerase II regulatory region DNA binding (IDA); sequence-specific DNA binding (IDA); sequence-specific DNA binding transcription factor activity (IMP); steroid binding (IPI); transcription coactivator activity (IDA); transcription factor binding (IPI); zinc ion binding (TAS)
GO process: aging (IEP); androgen metabolic process (IEP); brain development (IEP); cellular response to dexamethasone stimulus (IMP); cellular response to magnesium ion (IEP); chromatin-mediated maintenance of transcription (IMP); chromatin remodeling (IMP); circadian rhythm (IEP); lung development (IEP); muscle atrophy (IEP); negative regulation of synaptic plasticity (IMP); negative regulation of vascular permeability (IMP); positive regulation of cell growth involved in cardiac muscle cell development (IMP); positive regulation of dendritic spine development (IMP); positive regulation of glucocorticoid receptor signaling pathway (IDA); positive regulation of glutamate secretion (IMP); positive regulation of transcription from RNA polymerase II promoter (IDA); regulation of cell proliferation (IDA); regulation of glucose metabolic process (IMP); response to activity (IEP); response to arsenic-containing substance (IDA); response to calcium ion (IEP); response to corticosterone (IEP); response to dexamethasone (IEP); response to electrical stimulus (IEP); response to inactivity (IEP); response to insulin (IEP); response to mercury ion (IEP); response to radiation (IEP); transcription, DNA-templated (IEA)
GO component: cytoplasm (IDA); dendritic spine (IDA); mitochondrion (IEA); neuron projection (IDA); nucleus (IDA); postsynaptic density (IDA); protein complex (IDA)
Domains: Glucocorticoid receptor; Nuclear hormone receptor, ligand-binding; Nuclear hormone receptor, ligand-binding, core; Steroid hormone receptor; Zinc finger, NHR/GATA-type; Zinc finger, nuclear hormone receptor-type